Pathway figure: RAC3 regulates cellular senescence and aging
Paper: RAC3 more than a nuclear receptor coactivator: a key inhibitor of senescence that is downregulated in aging. P N Fernández Larrosa, et al. Cell Death Dis. 2015 Oct;6(10):e1902. PMC4632280, F7
Text mining of the figure suggests these Homo sapiens genes: MTOR, SIRT1, RAC3
Text mining of the figure suggests these Mus musculus genes: Mtor, Sirt1, Rac3

Caption: RAC3 regulates cellular senescence and aging. Rapamycin could induce senescence by inhibiting mTOR pathway (1a) that induces autophagy (1b), favors p53 transactivation (1c) and SIRT1 activity (1d). Hydrogen peroxide increases oxidative stress (2a), inducing senescence through autophagy at early stages (2b), activating p53 (2c) and its translocation from cytoplasm to nucleus (2d). Once there, it induces the expression of genes related to cell cycle arrest and senescence, like p21, in addition to apoptotic genes and represses SIRT1 expression (2e). p53-independent p21 expression could also be induced by reactive oxygen species (ROS) or mTOR inhibition by unknown mechanisms (2f). ROS also induces FOXO3A transactivation (2g), regulating positively the expression of SIRT1 and others surviving genes, like manganese superoxide dismutase (MnSOD; 2h). RAC3 inhibits autophagy (3a) and the p21 activation, involving blockage of p53 nuclear translocation (3b) or p53-independent mechanisms (3c). RAC3 allows the FOXO3A nuclear enrichment through an unknown mechanism (3d); increases AKT expression, activity (3e) and nuclear translocation (3f). Phosphorylation of FOXO1A at the serine 256 by Akt promotes its inactivation and nuclear export (3g), whereas deacetylation by SIRT1 increases its activity (3h). Finally, RAC3 could increase hTERT activity (3i) by an unknown mechanism, avoiding telomere shortening (3j) and p53 activation (3k)
